Regulon: T-box(Arg) regulon
Species: Leuconostoc mesenteroides subsp. mesenteroides ATCC 8293
Database: RegPrecise 3
Biological process: Amino acid metabolism
Effector: Arg-tRNA
Regulator family: RF00230
Regulog: T-box(Arg) - Lactobacillaceae
Regulator type: RNA regulatory element
Size: 1 genes in 1 operons
Method: comparative genomics reconstruction; positions are relative to the first gene's start codon

Regulated operons:
Operon argS
  Element: GTAAAAGACGAAGAT... at -300 (score 51.2)
  argS (LEUM_1215): Arginyl-tRNA synthetase (EC 6.1.1.19)
